Inpp1, inositol polyphosphate-1-phosphatase (Rattus norvegicus)
============================================================

Lipid-related gene in the LIPID MAPS Proteome Database (LMP013401). Gene ID 316376. UniProt Q5RJK6.

Alternate names: inositol polyphosphate 1-phosphatase;
Map Location: 9q22
KEGG pathways: Inositol phosphate metabolism; Inositol phosphate metabolism, Ins(1,3,4,5)P4 => Ins(1,3,4)P3 => myo-inositol; Metabolic pathways; Phosphatidylinositol signaling system
Reactome pathways: Inositol phosphate metabolism; Metabolism; Synthesis of IP2, IP, and Ins in the cytosol
GO process: phosphatidylinositol phosphorylation (IEA)
Domains: Inositol monophosphatase, conserved site; Inositol monophosphatase, metal-binding site; Inositol_monophosphatase